Pathway figure: Research Advances in Pheromone Biosynthesis Regulation via the PBAN Signaling Pathway in Insects
Paper: Research Advances in Pheromone Biosynthesis Regulation via the PBAN Signaling Pathway in Insects. Yu Zhang, et al. Insects. 2026 May;17(5). PMC13207881, F1
Candidate Homo sapiens genes, from OCR of the figure and alias matching: ATP8A2, ACACA, BMS1, ACACB, HSPG2, PLCE1, PLCZ1, PLCB1, PLCB2, PLCB3, PLCB4, PLCD1, PLCD3, PLCD4, PLCG1, PLCG2, STIM1, EIF2B5, ACOT12, CAMP

Caption: Pheromone synthesis pathways triggering different second messengers (adapted from [1,2,6]): (A): signaling pathway using cAMP as the second messenger; (B): signaling pathway using Ca2+ as the second messenger; (C): signaling pathway using IP3 and DAG as the second messengers (PBAN: pheromone biosynthesis-activating neuropeptide; PBANR: pheromone biosynthesis-activating neuropeptide receptor; PLC: phospholipase C; ACC: acetyl-coA carboxylase; CaCn: calcium channels; CaN: calcineurin; CaM: calmodulin; DAG: diacylglycerol; ER: endoplasmic reticulum; STIM1: stomatal interaction molecule 1; and IP3: inositol 1,4,5-trisphosphate)
